Cytosol;Endoplasmic reticulum;Vesicles
Organism: Homo sapiens
Source: HPA subcellular, main location

Members (2):
SEC23B, TDRD6